Pathway: lactose degradation
Organism: Staphylococcus aureus (strain USA300 / TCH1516)

Class: Carbohydrate metabolism

Sub-pathway: D-galactose 6-phosphate and beta-D-glucose from lactose 6-phosphate
Step 1 of 1: 6-phospho-beta-galactosidase, gene lacG (USA300HOU_2182), UniProt A8YYF6, EC 3.2.1.85
  a 6-phospho-beta-D-galactoside + H2O = D-galactose 6-phosphate + an alcohol [RHEA:24568]
  Evidence for the pathway: by sequence model
